MNXR96857: Core 5 alpha-GalNAc-transferase, Golgi apparatus

Reaction: UDP-N-acetyl-alpha-D-galactosamine + N-Acetyl-alpha-D-galactosaminyl-polypeptide = UDP + Core5
Not balanced or not checked.
Compounds:
- UDP-N-acetyl-alpha-D-galactosamine (MNXM1100890; chebi:67138), C17H25N3O17P2, charge -2, SMILES CC(=O)N[C@H]1[C@@H](OP(=O)([O-])OP(=O)([O-])OC[C@H]2O[C@@H](N3C=CC(=O)NC3=O)[C@H](O)[C@@H]2O)O[C@H](CO)[C@H](O)[C@@H]1O
- N-Acetyl-alpha-D-galactosaminyl-polypeptide (MNXM7559; keggC:C04387), C8H14NO6*, charge 0, SMILES [*]O[C@H]1O[C@H](CO)[C@H](O)[C@H](O)[C@H]1NC(C)=O
- UDP (MNXM1102128; chebi:58223), C9H11N2O12P2, charge -3, SMILES O=C1C=CN([C@@H]2O[C@H](COP(=O)([O-])OP(=O)([O-])[O-])[C@@H](O)[C@H]2O)C(=O)N1
- Core5 (MNXM16840; biggM:core5)

The same reaction in each source database:
- BiGG CORE5GTg (Core 5 alpha-GalNAc-transferase, Golgi apparatus): H+ + Core5 g + UDP C9H11N2O12P2 = Tn antigen g + UDP-N-acetyl-D-galactosamine
